# pof1 (F-box/WD repeat-containing protein Pof1)

Organism: Schizosaccharomyces pombe
Source: UbiBrowser, known E3 ligase substrates

E3 family: F-box

Substrates (1):
- zip1 (DNA-binding transcription factor Zip1): PMID 22199232
